A lipid-related gene of Mus musculus (LIPID MAPS Proteome Database).

Summary: This gene encodes a member of the carboxylesterase large family. The family members are responsible for the hydrolysis or transesterification of various xenobiotics, such as cocaine and heroin, and endogenous substrates with ester, thioester, or amide bonds. They may participate in fatty acyl and cholesterol ester metabolism, and may play a role in the blood-brain barrier system. This enzyme is the major liver enzyme and functions in liver drug clearance. The expression and activity of this gene is age-related but independent of growth hormone level. This gene is clustered with Ces7 and Ces3 on chromosome 8. [provided by RefSeq, Jun 2010]
Similarity: Belongs to the type-B carboxylesterase/lipase family.
GO function: carboxylic ester hydrolase activity (IBA)
GO process: metabolic process (IBA)
Domains: Alpha/Beta hydrolase fold; Carboxylesterase type B, active site; Carboxylesterase type B, conserved site; Carboxylesterase, type B

Name of this entry: Ces1g, carboxylesterase 1G (Mus musculus).